Organism: Erythrobacter litoralis (strain HTCC2594)

Sub-pathway: succinate from succinyl-CoA (ligase route)
Step 1 of 1: Succinate--CoA ligase [ADP-forming] subunit beta, gene sucC (ELI_13520), UniProt Q2N695, EC 6.2.1.5
  succinyl-CoA + ADP + phosphate => succinate + ATP + CoA [RHEA:17661]
  succinyl-CoA + GDP + phosphate => GTP + succinate + CoA [RHEA:22120]
  Cofactors: Mg(2+)
  Evidence for the pathway: by sequence model

Pathway: tricarboxylic acid cycle (carbohydrate metabolism) in Erythrobacter litoralis (strain HTCC2594).
